Tricarboxylic acid cycle in Acidothermus cellulolyticus (strain ATCC 43068 / DSM 8971 / 11B)

Class: Carbohydrate metabolism

Sub-pathway: succinate from succinyl-CoA (ligase route)
Step 1 of 1: Succinate--CoA ligase [ADP-forming] subunit beta, gene sucC (Acel_0380), UniProt A0LRU4, EC 6.2.1.5
  succinyl-CoA + ADP + phosphate => succinate + ATP + CoA [RHEA:17661]
  succinyl-CoA + GDP + phosphate => GTP + succinate + CoA [RHEA:22120]
  Cofactors: Mg(2+)
  Function: Succinyl-CoA synthetase functions in the citric acid cycle (TCA), coupling the hydrolysis of succinyl-CoA to the synthesis of either ATP or GTP and thus represents the only step of substrate-level phosphorylation in the TCA. The beta subunit provides nucleotide specificity of the enzyme and binds the substrate succinate, while the binding sites for coenzyme A and phosphate are found in the alpha subunit.
  Evidence for the pathway: by sequence model
